Pathway figure: The challenge of understanding the brain: where we stand in 2015
Paper: The challenge of understanding the brain: where we stand in 2015. John Lisman. Neuron. ;86(4):864-882. PMC4441769, F5
Candidate Homo sapiens genes, from OCR of the figure and alias matching: GPI, GYPE, RTN4

Caption: Sensory cortex carries cue information to the striatum through synapses onto medium spiny neurons (MSN). There are different MSNs for different actions (e.g., LEFT or RIGHT; L/R), and these form separate streams related to different actions in the downstream GPe, GPi, thalamus, and premotor cortex. Some MSNs have D1 receptors and form the direct pathway to the output structures of the basal ganglia, the Globus Pallidus interna (GPi) and Substantia Nigra pars reticulata (SNr), both of which are spontaneously active () and reduce activity in premotor cortex via a thalamic intermediary (). Reward, via dopamine elevation from the Substantia Nigra pars compacta (SNc), leads to LTP of cortical inputs to the MSN-D1 that led to the rewarded action. This change promotes the rewarded action on subsequent trials by the following mechanism: the strengthened input to the direct pathway inhibits GPi/SNr, thereby removing a negative bias from premotor cortex and allowing action selection by a winner-take-all process in that structure (). Aversive stimulation, via a decrease in dopamine, leads to LTP on the MSN-D2 cells that represent the chosen action. These cells, via the indirect pathway (with globus pallidus externa (GPe) as an intermediary), increase the inhibitory output of the basal ganglia, making action less likely. Connections from premotor cortex to striatum (dashed green lines) may selectively enable the possible actions in the current context (i.e., L and R). Furthermore, after the action is finally chosen in premotor cortex and then executed, “chose action” activity in this pathway () can insure that credit is correctly assigned to the chosen action ().
